Pathway: CDP-diacylglycerol biosynthesis
Organism: Rickettsia prowazekii (strain Madrid E)

Class: Phospholipid metabolism

Sub-pathway: CDP-diacylglycerol from sn-glycerol 3-phosphate
Step 3 of 3: Phosphatidate cytidylyltransferase, gene cdsA (RP424), UniProt Q9ZDA8, EC 2.7.7.41
  a 1,2-diacyl-sn-glycero-3-phosphate + CTP + H(+) => a CDP-1,2-diacyl-sn-glycerol + diphosphate [RHEA:16229]
  Location: Cell membrane; Multi-pass membrane protein
  Evidence for the pathway: by similarity
